Possible Homo sapiens genes, matched automatically to the figure's text: CTNNB1, RHOA, EGR1

Caption: Canonical signalling pathways activated by the EP receptors. The EP receptors are high‐affinity GPCRs characterized by the activation of different signalling pathways. (A) EP1 receptors couple to Gαq protein and mediate signalling events by activation of PLC. This results in the elevation of cytoplasmic signalling intermediates including IP3 and DAG, an increase in intracellular Ca2+, leading to the activation of PKC. (B) and (C) EP2 and EP4 receptors are linked to Gαs proteins and function by inducing the adenylate cyclase (AC) system, increasing the level of the secondary messenger cAMP and activating PKA. The receptors can also activate the PI3K signalling pathway by phosphorylation induced by GPCR kinases. This ultimately results in the triggering of NF‐κB‐mediated transcription programmes. (D) The EP3 receptors are unique in their ability to couple to multiple G proteins. Activation of Gi proteins results in the inhibition of adenylate cyclase, whereas signalling through Gs results in cAMP production. EP3 receptors can also be coupled to G12/13 proteins, resulting in the activation of the small G protein Rho.
Paper: Prostaglandin E2 and the EP receptors in malignancy: possible therapeutic targets?. G O'Callaghan, et al. Br J Pharmacol. 2015 Nov;172(22):5239-5250. PMC5341220, F2
Pathway figure: Canonical signalling pathways activated by the EP receptors
